Text mining of the figure suggests these Homo sapiens genes: FOSL1, FOSB, FOSL2, JUND, HSF1, NFKB1, JUN, HMOX2, RELB, FOS, TF, RELA, JUNB, REL, CYBB, NFKB2

Caption: A: schematic representation of the redox signaling pathways that are postulated to lead to adaptive activation of transcription factors and upregulation of the expression of cytoprotective proteins following contractile activity in skeletal muscle. TF, transcription factor. [Redrawn and updated from Jackson and McArdle ().] B: putative sites at which the redox signaling pathway may be modified in aging leading to a failure of adaptive responses to contractile activity. Excess hydrogen peroxide generated by mitochondria in the muscle during aging may influence the pathway shown in A at multiple points: prevention of activation of NADPH oxidase; a chronic increase in cytosolic hydrogen peroxide; aberrant chronic oxidation of glutathione and other redox sensitive signaling proteins; oxidation of the nuclear environment leading to a failure of TF to activate transcription. AP1, activator protein-1; HSF1, heat shock factor-1; Nrf2, nuclear transcription factor erythroid 2p45-related factor-2.
Paper: Redox regulation of muscle adaptations to contractile activity and aging. Malcolm J. Jackson. J Appl Physiol (1985). 2015 Aug 1;119(3):163-171. PMC4526708, Fig. 3
Pathway figure: Schematic representation of the redox signaling pathways that are postulated to lead to adaptive activation of transcription factors and upregulation of the expression of cytoprotective proteins following contractile activity in skeletal muscle
